Organism: Maricaulis maris (strain MCS10) (Caulobacter maris)

Sub-pathway: succinate from succinyl-CoA (ligase route)
Step 1 of 1: Succinate--CoA ligase [ADP-forming] subunit beta, gene sucC (Mmar10_2819), UniProt Q0AKU3, EC 6.2.1.5
  succinyl-CoA + ADP + phosphate => succinate + ATP + CoA [RHEA:17661]
  succinyl-CoA + GDP + phosphate => GTP + succinate + CoA [RHEA:22120]
  Cofactors: Mg(2+)
  Function: Succinyl-CoA synthetase functions in the citric acid cycle (TCA), coupling the hydrolysis of succinyl-CoA to the synthesis of either ATP or GTP and thus represents the only step of substrate-level phosphorylation in the TCA. The beta subunit provides nucleotide specificity of the enzyme and binds the substrate succinate, while the binding sites for coenzyme A and phosphate are found in the alpha subunit.
  Evidence for the pathway: by sequence model

Pathway: tricarboxylic acid cycle (carbohydrate metabolism) in Maricaulis maris (strain MCS10) (Caulobacter maris).
